rcvrn3 (ZFIN:ZDB-GENE-040426-1661)
GO-CAM causal activity model. Organism: Danio rerio.

Annotated activities:
- rcvrn3 acts causally upstream of or within photoresponse recovery [mutant phenotype: PMID 26246494]
Other statements:
- rcvrn3 has no recorded location [no data found: GO_REF:0000015]